BEST3 (Homo sapiens): relations recorded in Comparative Toxicogenomics Database

BEST3 is affected by N(alpha)-methyl-L-tryptophan [PMID 31054353]; aflatoxin B1 [PMID 27153756]; atrazine [PMID 22378314]; benzo[a]pyrene [PMID 22316170, 27901495, 30157460]; cisplatin [PMID 27392435]; perfluorooctanoic acid [PMID 36326898]; silicon dioxide [PMID 25895662]; sunitinib [PMID 31533062].